MNXR118668: 2,3-bis-O-geranylgeranyl-sn-glycero-phospholipid reductase

Reaction: 2,3-bis-O-(phytanyl)-sn-glycerol 1-phosphate + 16 an oxidized ferredoxin [iron-sulfur] cluster = 16 a reduced ferredoxin [iron-sulfur] cluster + 16 H(+) + 2,3-bis-O-(geranylgeranyl)-sn-glycerol 1-phosphate
Mass and charge balanced.
EC numbers: 1.3.7.11 (2,3-bis-O-geranylgeranyl-sn-glycero-phospholipid reductase)

The same reaction in each source database:
- MetaCyc RXN-14399: 2,3-bis-O-phytanyl-sn-glycerol 1-phosphate + 16 an oxidized ferredoxin [iron-sulfur] cluster <= 2,3-bis-O-geranylgeranyl-sn-glycerol 1-phosphate + 16 a reduced ferredoxin [iron-sulfur] cluster + 16 H+
